Text mining of the figure suggests these Homo sapiens genes: GBA2, MBTPS1

Caption: Alternative metabolic pathway of the glucosylceramide (GlcCer) accumulation due to the glucocerebrosidase (GCase) deficiency. The expression of GCase varies from one cell type to another and depends on the tissue. (A) In a mouse model of GCase deficiency (red cross), GlcCer is transformed via an alternative ceramidase pathway into glucosylsphingosine (red arrow), which is degraded by cytoplasmic GCase2 (GBA2 gene), active at a neutral pH, to S1P, a very active metabolite []. (B) Protein maturation takes place in the Golgi apparatus; the transport and delivery of GCase to lysosomes require a particular molecule, LIMP-2, which allows GCase to reach the lysosome where the acidic pH breaks the molecular link []. (C) LIMP-2 is a lysosomal membrane protein (LMP) whose highly glycosylated intra-lysosomal part protects the lysosome’s membrane. LIMP-2 anomalies can induce a phenotype rather than GD3 [].
Paper: A Review of Gaucher Disease Pathophysiology, Clinical Presentation and Treatments. Jérôme Stirnemann, et al. Int J Mol Sci. 2017 Feb;18(2):441. PMC5343975
Pathway figure: A Review of Gaucher Disease Pathophysiology, Clinical Presentation and Treatments
